# CO(2)-response secreted protease
KEGG ortholog K25898
Symbol: CRSP

## Functional classification
- KEGG Orthology (KO) > Brite Hierarchies > Protein families: metabolism > Peptidases and inhibitors
- Peptidases and inhibitors > Serine peptidases > Family S8: subtilisin family

## Genes in model organisms
- Arabidopsis thaliana (thale cress): ATSBT5.2
- Oryza sativa japonica (Japanese rice): 107276296, 9268919

## References
- Engineer CB et al. Carbonic anhydrases, EPF2 and a novel protease mediate CO2 control of stomatal development. Nature 513:246-50 (2014) doi:10.1038/nature13452
